Pathway: hexose metabolism
Organism: Saccharomyces cerevisiae (strain ATCC 204508 / S288c) (Baker's yeast)

Class: Carbohydrate metabolism

Member: Bifunctional protein GAL10, gene GAL10 (YBR019C), UniProt P04397, EC 5.1.3.2, 5.1.3.3
  UDP-alpha-D-glucose = UDP-alpha-D-galactose [RHEA:22168]
  alpha-D-glucose = beta-D-glucose [RHEA:10264]
  Cofactors: NAD(+)
  Function: Mutarotase converts alpha-aldose to the beta-anomer. It is active on D-glucose, L-arabinose, D-xylose, D-galactose, maltose and lactose (By similarity).
Member: Glucokinase-1, gene GLK1 (YCL040W), UniProt P17709, EC 2.7.1.2
  D-glucose + ATP => D-glucose 6-phosphate + ADP + H(+) [RHEA:17825] PMID:3072253
  Function: Two isoenzymes, hexokinase-1 and hexokinase-2, can phosphorylate keto- and aldohexoses in yeast, whereas a third isoenzyme, GLK, is specific for aldohexoses. All glucose phosphorylating enzymes are involved in glucose uptake.
  Evidence for the pathway: experimental (PMID:3072253)
Member: Hexokinase-1, gene HXK1 (YFR053C), UniProt P04806, EC 2.7.1.1
  a D-hexose + ATP => a D-hexose 6-phosphate + ADP + H(+) [RHEA:22740] PMID:332086
  D-fructose + ATP => D-fructose 6-phosphate + ADP + H(+) [RHEA:16125] PMID:332086
  D-glucose + ATP => D-glucose 6-phosphate + ADP + H(+) [RHEA:17825] PMID:332086
  Regulation: Subject to allosteric control. Substrate inhibition by ATP.
  Function: Catalyzes the phosphorylation of hexose, such as D-glucose and D-fructose, to hexose 6-phosphate (D-glucose 6-phosphate and D-fructose 6-phosphate, respectively) (PubMed:332086). Mediates the initial step of glycolysis by catalyzing phosphorylation of D-glucose to D-glucose 6-phosphate (PubMed:332086).
  Evidence for the pathway: curator inference (PMID:332086)
Member: Hexokinase-2, gene HXK2 (YGL253W), UniProt P04807, EC 2.7.1.1
  a D-hexose + ATP => a D-hexose 6-phosphate + ADP + H(+) [RHEA:22740] PMID:332086
  D-fructose + ATP => D-fructose 6-phosphate + ADP + H(+) [RHEA:16125] PMID:332086
  D-glucose + ATP => D-glucose 6-phosphate + ADP + H(+) [RHEA:17825] PMID:332086
  Regulation: Subject to allosteric control. Substrate inhibition by ATP.
  Evidence for the pathway: curator inference (PMID:332086)
